Trp_leader regulon
Shewanella oneidensis MR-1, RegPrecise 3

Biological process: Tryptophan biosynthesis
Regulator family: RF00513
Regulog: Trp_leader - Shewanellaceae
Regulator type: RNA regulatory element
Size: 6 genes in 1 operons
Method: comparative genomics reconstruction; positions are relative to the first gene's start codon

Regulated operons:
Operon trpE-trpG-trpD-trpC-trpB-trpA
  Element: TCATTTGGTGGTGGC... at -160 (score 44)
  trpE (SO_3019): Anthranilate synthase, aminase component (EC 4.1.3.27) # TrpAa
  trpG (SO_3020): Anthranilate synthase, amidotransferase component (EC 4.1.3.27) # TrpAb
  trpD (SO_3021): Anthranilate phosphoribosyltransferase (EC 2.4.2.18)
  trpC (SO_3022): Indole-3-glycerol phosphate synthase (EC 4.1.1.48) / Phosphoribosylanthranilate isomerase (EC 5.3.1.24)
  trpB (SO_3023): Tryptophan synthase beta chain (EC 4.2.1.20)
  trpA (SO_3024): Tryptophan synthase alpha chain (EC 4.2.1.20)
